LEP: pathway-derived functional interactions
Reactome functional interaction network. Organism: Homo sapiens.

LEP acts on [activation, same complex, shared input] STAT3.
LEP acts on [activation, same reaction] GCG.
LEP acts on and is acted on by [catalysis, same complex, shared input] JAK2, LEPR.
LEP inhibits (-) [inhibition] GHRL.
LEP inhibits (-) and is acted on by [activation, inhibition] IGF1.
LEP is acted on by [activation] PTPN1.
LEP is acted on by [expression control] ARNT, CEBPA, HIF1A.
LEP is functionally linked, without direction, to [same complex, shared input] IRS1, IRS2, PTPN11, SH2B1, STAT5A, STAT5B.
LEP is functionally linked, without direction, to [same reaction] FFAR1, FFAR4, GH1, GNAT3, GNB1, GNB3, GNG13, GPR119, GRP, INS.
LEP is inhibited by (-) [inhibition, same complex, same reaction, shared input] SOCS3.